Carbon metabolism (SABIO-RK pathway) (part 3 of 3)

131. H+ + NADPH + 3-Phospho-D-glyceroyl phosphate <-> D-Glyceraldehyde 3-phosphate + Phosphate + NADP+
   glyceraldehyde-3-phosphate dehydrogenase (NAD(P)+) (phosphorylating) (EC 1.2.1.59): Bacillus subtilis gapB (O34425); Methanothermus fervidus
   glyceraldehyde-3-phosphate dehydrogenase (phosphorylating) (EC 1.2.1.12): Geobacillus stearothermophilus gap (P00362)
   glyceraldehyde-3-phosphate dehydrogenase (NADP+) (phosphorylating) (EC 1.2.1.13): Spinacia oleracea GAPB (P12860), GAPA (P19866); Sulfolobus solfataricus gap (P39460)
   activators (+): ATP
132. NAD+ + 6-Phospho-D-gluconate <-> NADH + H+ + CO2 + D-Ribulose 5-phosphate
   phosphogluconate dehydrogenase (decarboxylating) (EC 1.1.1.44): Geobacillus stearothermophilus; Lactococcus lactis subsp. cremoris gnd (P96789); Moorella thermoacetica; Synechocystis sp.; Thermotoga maritima
133. NADP+ + 6-Phospho-D-gluconate <-> H+ + NADPH + CO2 + D-Ribulose 5-phosphate
   phosphogluconate dehydrogenase (decarboxylating) (EC 1.1.1.44): Arthrospira platensis; Corynebacterium glutamicum A4QE39, Cgl1452 (Q8NQI2); Dicentrarchus labrax; Enterococcus faecalis gnd (Q836Q9); Escherichia coli; Geobacillus stearothermophilus; Gryllus firmus; Haemophilus influenzae gnd (P43774); Homo sapiens PGD (P52209); Klebsiella pneumoniae; Lactococcus lactis subsp. cremoris gnd (P96789); Moorella thermoacetica; Ovis aries PGD (P00349); Petroselinum crispum; Rattus norvegicus Q7TP11; Saccharomyces cerevisiae GND1 (P38720); Spinacia oleracea pgdP (Q94KU2); Synechocystis sp.; Thermotoga maritima; Trypanosoma brucei
   activators (+): Fructose 1,6-bisphosphate
   inhibitors (-): 3-Keto-2-deoxy-6-phospho-D-gluconate; ADP; AMP; ATP; Adenosine 2'-phosphate; Amikacin sulfate; Ampicillin; Cefepime; Cefotaxime; Ceftazidime; Chloramphenicol; Ciprofloxacin; D-Fructose 1,6-bisphosphate; D-Glyceraldehyde 3-phosphate; Fructose 1,6-bisphosphate; Gentamicin sulfate; Isepamicin sulfate; Levofloxacin; Netilmicin sulfate; Ofloxacin; Penicillin G; Teicoplanin
134. 6-Phospho-D-gluconate <-> H2O + 6-Phospho-2-dehydro-3-deoxy-D-gluconate
135. NAD+ + Coenzyme A + 2-Oxoglutarate <-> NADH + H+ + CO2 + Succinyl-CoA
   dihydrolipoyl dehydrogenase (EC 1.2.4.2 2.3.1.61 1.8.1.4): Acrididae; Azotobacter vinelandii P18925, sucA (P20707), sucB (P20708); Columba sp.; Corynebacterium glutamicum; Escherichia coli lpdA (P0A9P0), sucA (P0AFG3), sucB (P0AFG6); Fasciola hepatica; Homo sapiens DLD (P09622), DLST (P36957), OGDH (Q02218); Lucilia sericata; Oncorhynchus mykiss; Rattus norvegicus Dlst (Q01205), Ogdh (Q5XI78), Dld (Q6P6R2); Solanum tuberosum P80503, P81895, P81896; Sus scrofa OGDH (F1SSH8), DLD (P09623), DLST (Q9N0F1); Xenopus laevis ogdh (Q6P6Z8)
   dihydrolipoyl dehydrogenase (EC 1.2.4.4 2.3.1.168 1.8.1.4): Homo sapiens; Rattus norvegicus Bckdha (P11960), Bckdhb (P35738), Dld (Q6P6R2), Dbt (Q99PU6)
   oxoglutarate dehydrogenase (succinyl-transferring) (EC 1.2.4.2): Solanum tuberosum P81895; Teladorsagia circumcincta
   activators (+): ADP; Ca2+
   inhibitors (-): 2-Oxobutyrate; 2-Oxoleucine; 3-Methyl-2-oxopentanoate; 3-Oxoglutarate; 4-Methyl-2-oxopentanoate; 4-Methylthio-2-oxobutanoate; ATP; EGTA; Ethylenediaminetetraacetic acid; Fumarate; Glutarate; Glyoxylate; Maleate; Malonate; N-Oxaloglycine; Oxaloacetate; Oxomalonate; Pyridine 2,5-dicarboxylate; Succinate; alpha-Ketovaline
   cofactors: Ca2+; Mg2+; Strontium; Thiamine diphosphate
136. beta-D-Fructose 6-phosphate + D-Glyceraldehyde 3-phosphate <-> D-Xylulose 5-phosphate + D-Erythrose 4-phosphate
137. beta-D-Fructose 6-phosphate + ATP <-> beta-D-Fructose 1,6-bisphosphate + ADP
   6-phosphofructokinase (EC 2.7.1.11): Rattus norvegicus Pfkm (P47858); Saccharomyces cerevisiae; Trypanosoma cruzi pfk (Q4E657)
   activators (+): AMP; beta-D-Fructose 2,6-bisphosphate
   cofactors: Mg2+
138. Methanol + O2 <-> H2O2 + Formaldehyde
139. D-Arabino-6-hexulose 3-phosphate <-> D-Fructose 6-phosphate
   6-phospho-3-hexuloisomerase (EC 5.3.1.27): Methylococcus capsulatus
140. ATP + Dihydroxyacetone <-> Glycerone phosphate + ADP
   glycerone kinase (EC 2.7.1.29): Citrobacter freundii dhaK (P45510); Enterococcus faecalis; Klebsiella pneumoniae
   L-erythrulose 1-kinase (EC 2.7.1.209): Pectobacterium atrosepticum lerK (Q6D8V6)
   inhibitors (-): Fructose 1,6-bisphosphate; Glyceraldehyde
141. D-Glyceraldehyde 3-phosphate + H2O + NADP+ <-> H+ + NADPH + 3-Phospho-D-glycerate
   glyceraldehyde-3-phosphate dehydrogenase (NADP+) (EC 1.2.1.9): Apium graveolens Q9SNX8; Arachis hypogaea F8UX79; Clostridium acetobutylicum; Pisum sativum GAPN (P81406); Spinacia oleracea; Streptococcus mutans gapN (Q59931); Thermoproteus tenax gapN (O57693); Triticum aestivum GAPN (Q8LK61); Zea mays GPN1 (Q43272)
   enzyme (EC ): Chlamydomonas reinhardtii
   activators (+): ADP; AMP; Fructose 6-phosphate; Glucose 1-phosphate
   inhibitors (-): 2-Phosphoglycolate; 3-Aminopyridine adenine dinucleotide phosphate; 3-Phosphohydroxypyruvate; D-Erythrose 4-phosphate; Glyceraldehyde; Glycerol 2-phosphate; Hydrazine; L-Glyceraldehyde 3-phosphate; L-alpha-Glycerophosphate; Thionicotinamide adenine dinucleotide phosphate; alpha-Glycerophosphate
142. D-Glyceraldehyde 3-phosphate + Phosphate + NAD+ <-> NADH + H+ + 3-Phospho-D-glyceroyl phosphate
   glyceraldehyde-3-phosphate dehydrogenase (phosphorylating) (EC 1.2.1.12): Entamoeba histolytica EHI_008200;EHI_167320;EHI_187020 (C4LVR9); Geobacillus stearothermophilus gap (P00362); Homo sapiens GAPDH (P04406); Jaculus orientalis P80534; Lactococcus lactis subsp. cremoris; Lactococcus lactis subsp. lactis; Mus musculus Gapdh (P16858); Oncorhynchus mykiss gapdh (O42259); Oryctolagus cuniculus GAPDH (P46406); Oryza sativa GAPC1 (Q0J8A4); Plasmodium falciparum; Rattus norvegicus Gapdh (P04797); Saccharomyces cerevisiae TDH2 (P00358), TDH3 (P00359), TDH1 (P00360); Spinacia oleracea; Streptococcus mutans gapC (Q8DVV3); Streptomyces arenae; Ustilago maydis GAPD (P09317); Zymomonas mobilis gap (P09316)
   glyceraldehyde-3-phosphate dehydrogenase (NAD(P)+) (phosphorylating) (EC 1.2.1.59): Bacillus subtilis gapB (O34425); Methanothermus fervidus gap (P10618); Synechocystis sp.
   glyceraldehyde-3-phosphate dehydrogenase (NADP+) (phosphorylating) (EC 1.2.1.13): Spinacia oleracea GAPB (P12860), GAPA (P19866)
   activators (+): Mg2+
   inhibitors (-): ADP; ADPribose; AMP; ATP; Phosphocreatine
143. D-Glyceraldehyde 3-phosphate + D-Fructose 6-phosphate <-> D-Xylulose 5-phosphate + D-Erythrose 4-phosphate
   transketolase (EC 2.2.1.1): Escherichia coli tktA (P27302)
144. D-Glyceraldehyde 3-phosphate <-> Glycerone phosphate
   triose-phosphate isomerase (EC 5.3.1.1): Clostridium perfringens tpiA (Q8XKU1); Deinococcus radiodurans tpiA (Q9RUP5); Entamoeba histolytica TPI (O02611); Equus caballus; Escherichia coli tpiA (P0A858); Gallus gallus TPI1 (P00940); Gemmata obscuriglobus A0A0M3KL18; Helicobacter pylori tpiA (P56076); Homo sapiens TPI1 (P60174); Mus musculus Tpi1 (P17751); Nostoc punctiforme tpiA (B2JA20); Oryctolagus cuniculus TPI1 (P00939); Oryza sativa TPI (P48494); Plasmodium falciparum TPI (Q07412); Rattus norvegicus Tpi1 (P48500); Saccharomyces cerevisiae TPI1 (P00942); Streptomyces coelicolor tpiA (Q9Z520); Sulfolobus solfataricus tpiA (Q97VM8); Trypanosoma P04789, P52270; Trypanosoma brucei brucei P04789; Trypanosoma cruzi P52270; Ustilago maydis UMAG_03299 (A0A0D1DYK6)
   activators (+): Mg2+
   inhibitors (-): 2-Phosphoglycolate; ADP; AMP; ATP; Arsenate; Glycerate 3-phosphate; Phosphoenolpyruvate; Phosphoglycolohydroxamate; sn-Glycerol 3-phosphate
145. D-Glyceraldehyde 3-phosphate + NAD+ + H2O <-> Glycerate 3-phosphate + NADH + H+
   glyceraldehyde-3-phosphate dehydrogenase (NADP+) (EC 1.2.1.9): Thermoproteus tenax gapN (O57693)
   activators (+): AMP; Glucose 1-phosphate
   inhibitors (-): NADPH
146. D-Glyceraldehyde 3-phosphate + H2O + NADP+ <-> Glycerate 3-phosphate + H+ + NADPH
   glyceraldehyde-3-phosphate dehydrogenase (NADP+) (EC 1.2.1.9): Spinacia oleracea; Streptococcus pyogenes gapN (Q99Z67); Triticum aestivum GAPN (Q8LK61)
   activators (+): Ca2+; K+; Mg2+
   cofactors: Mg2+
147. NAD+ + S-(Hydroxymethyl)glutathione <-> NADH + H+ + S-Formylglutathione
   alcohol dehydrogenase (EC 1.1.1.1): Branchiostoma lanceolatum Adh3 (Q9NJC3); Danio rerio adh8b (Q7T2J4); Homo sapiens ADH5 (P11766)
   S-(hydroxymethyl)glutathione dehydrogenase (EC 1.1.1.284): Arabidopsis thaliana; Drosophila melanogaster Fdh (P46415); Homo sapiens ADH5 (P11766); Oryctolagus cuniculus
   cofactors: Zn2+
148. NADH + H+ + O2 + Methane <-> NAD+ + H2O + Methanol
   methane monooxygenase (soluble) (EC 1.14.13.25): Methylosinus trichosporium mmoB (P27356)
   enzyme (EC ): Methylosinus trichosporium
149. ATP + D-Ribulose 5-phosphate <-> ADP + D-Ribulose 1,5-bisphosphate
   phosphoribulokinase (EC 2.7.1.19): Spinacia oleracea P07591, P09559, P09856
   activators (+): 1,4-Dithiothreitol; Thioredoxin f; Thioredoxin m
   cofactors: Mg2+
150. D-Ribulose 5-phosphate <-> D-Xylulose 5-phosphate
   ribulose-phosphate 3-epimerase (EC 5.1.3.1): Escherichia coli alsE (P32719); Oryza sativa Os09g0505700 (Q9SE42); Solanum tuberosum Q43843; Spinacia oleracea RPE (Q43157); Streptococcus pyogenes rpe (Q9A1H8)
   cofactors: Co2+; Mn2+; Zn2+
151. H2O + 5,10-Methenyltetrahydrofolate <-> H+ + 10-Formyltetrahydrofolate
   methenyltetrahydrofolate cyclohydrolase (EC 3.5.4.9): Oryctolagus cuniculus; Photobacterium phosphoreum folD (P51696); Sus scrofa
   inhibitors (-): ATP; Folate; NAD+; NADP+
152. ATP + 2-Dehydro-3-deoxy-D-gluconate <-> ADP + 6-Phospho-2-dehydro-3-deoxy-D-gluconate
   dehydrogluconokinase (EC 2.7.1.13): Cupriavidus necator kguK (Q0K080)
   cofactors: Mg2+
153. 2-Dehydro-3-deoxy-D-gluconate <-> Pyruvate + D-Glyceraldehyde
   2-Keto-3-deoxygluconate aldolase (EC 4.1.2.55): Sulfolobus solfataricus O54288
154. 6-Phospho-2-dehydro-3-deoxy-D-gluconate <-> D-Glyceraldehyde 3-phosphate + Pyruvate
155. beta-D-Fructose 1,6-bisphosphate <-> D-Glyceraldehyde 3-phosphate + Glycerone phosphate
   fructose-bisphosphate aldolase (EC 4.1.2.13): Oryctolagus cuniculus ALDOA (P00883); Rattus norvegicus; Saccharomyces cerevisiae
156. beta-D-Fructose 1,6-bisphosphate + H2O <-> beta-D-Fructose 6-phosphate + Phosphate
   fructose-bisphosphatase (EC 3.1.3.11): Spinacia oleracea P14766, P22418; Synechococcus elongatus Synpcc7942_0505 (Q31QY2), fbp (Q59943)
   inhibitors (-): AMP; Fructose 2,6-bisphosphate
   cofactors: Mg2+
157. ATP + D-Fructose 6-phosphate <-> ADP + D-Fructose 1,6-bisphosphate
   6-phosphofructokinase (EC 2.7.1.11): Aeropyrum pernix APE_0012 (Q9YG89); Amycolatopsis methanolica pfkA (Q8VU09); Aspergillus niger pfkA (P78985); Bacillus licheniformis pfkA (Q65G82); Bacillus macquariensis pfkA (Q59214); Blastocladiella emersonii; Bombus atratus; Bos taurus; Canis familiaris; Chlorocebus sp.; Crassostrea virginica; Desulfurococcus amylolyticus; Dictyostelium discoideum pfkA (P90521); Dunaliella marina; Escherichia coli pfkB (P06999), pfkA (P0A796); Fasciola hepatica; Gallus gallus pfk (Q90YA3); Geobacillus stearothermophilus pfkA (P00512); Homo sapiens PFKM (P08237), PFKL (P17858), PFKP (Q01813); Kluyveromyces lactis PFK1 (Q03215), PFK2 (Q03216); Lactobacillus acidophilus pfkA (Q5FKG6); Lactobacillus casei; Lactobacillus delbrueckii subsp. bulgaricus pfkA (P80019); Lactobacillus plantarum pfkA (Q88VY1); Lactococcus lactis subsp. lactis pfkA (P0DOB6); Leishmania donovani pfk (Q9BIC6); Mus musculus Pfkl (P12382), Pfkm (P47857), Pfkp (Q9WUA3); Musa acuminata; Mustela vison; Mytilus galloprovincialis; Oncorhynchus mykiss; Oryctolagus cuniculus PFKM (P00511); Pichia pastoris PFK3 (A7MAS3), PFK1 (Q8NJU8); Plasmodium falciparum; Pseudomonas doudoroffii; Rattus norvegicus Pfkl (P30835), Pfkm (P47858), Pfkp (P47860); Ricinus communis; Saccharomyces cerevisiae PFK1 (P16861), PFK2 (P16862); Saccharomyces pastorianus; Saccharum officinarum; Schistosoma mansoni PFK (Q27778); Schizosaccharomyces pombe pfk1 (O42938); Selenastrum minutum; Spinacia oleracea PFK (A1XM06); Streptococcus thermophilus pfkA (Q9L9E3); Streptomyces coelicolor pfkA1 (O08333); Sus scrofa; Thermotoga maritima pfkA (Q9WY52); Thermus sp.; Trachemys scripta; Trypanosoma brucei brucei pfk (O15648); Trypanosoma cruzi pfk (Q4E657); Ustilago maydis UMAG_02512 (A0A0D1DZW1); Zapus hudsonius
   activators (+): 3',5'-Cyclic AMP; AMP; Ammonium sulfate; D-Fructose 2,6-bisphosphate; Fructose 2,6-bisphosphate; GDP; K+; KCl; Mg2+; Mn2+; NH4+; NH4Cl; NaCl; Phosphate; Potassium phosphate
   inhibitors (-): 1-Deoxy-D-fructose 6-phosphate; 2,3-Bisphosphoglycerate; 2,5-Anhydro-D-glucitol 6-phosphate; 2-Oxoglutarate; 2-Phospho-D-glycerate; 2-Phosphoglycolate; AMP; ATP; Adenylyl imidodiphosphate; Ammonium sulfate; Arabinose 5-phosphate; Ca2+; Citrate; Cu2+; D-Fructose; D-Fructose 1-phosphate; D-Fructose 2,6-bisphosphate; Diphosphate; Gafrinin; Glycerate 3-phosphate; Griesenin; Hycanthone; Ivalin; KCl; NaCl; Phosphate; Phosphoenolpyruvate; Vermeerin; beta,gamma-Methylene ATP; sn-Glycerol 3-phosphate
   cofactors: K+; Mg2+; Mn2+
158. D-Fructose 6-phosphate <-> 3-Oxohexulose 6-phosphate
159. H2O + S-Formylglutathione <-> Formate + Reduced glutathione
   S-formylglutathione hydrolase (EC 3.1.2.12): Escherichia coli yeiG (P33018), frmB (P51025)
   hydroxyacylglutathione hydrolase (EC 3.1.2.6): Rattus norvegicus Hagh (O35952)
160. O2 + D-Ribulose 1,5-bisphosphate <-> 2-Phosphoglycolate + 3-Phospho-D-glycerate
   ribulose-bisphosphate carboxylase (EC 4.1.1.39): Bradyrhizobium diazoefficiens cbbS (Q9ZI33), cbbL (Q9ZI34)
161. H2O + CO2 + D-Ribulose 1,5-bisphosphate <-> 2 3-Phospho-D-glycerate
   ribulose-bisphosphate carboxylase (EC 4.1.1.39): Amaranthus hybridus; Aphanizomenon flos-aquae; Aphanocapsa alpicola; Bradyrhizobium diazoefficiens cbbS (Q9ZI33), cbbL (Q9ZI34); Echinochloa crus-galli; Euglena gracilis rbcL (P00878), RBCS (P16881); Glycine max; Helianthus maximus; Medicago sativa; Nicotiana tabacum rbcL (P00876), RBCS (P69249); Panicum milioides; Petroselinum crispum; Plectonema boryanum; Polypodium aureum; Portulaca oleracea; Rhodobacter sphaeroides cbbL (P27997), cbbS (P27998); Rhodospirillum rubrum; Setaria italica; Solanum lycopersicum; Sorghum bicolor; Spinacia oleracea; Synechococcus elongatus cbbS (Q31NB2), cbbL (Q31NB3), raf1 (Q31Q05); Synechococcus sp. cbbL (P00880), cbbS (P04716); Synechocystis sp. cbbL (P54205), cbbS (P54206); Xanthobacter flavus cbbL (P23011), cbbS (P23012); Zea mays rbcL (P00874), RBCS (P05348)
   inhibitors (-): O2; Phosphate
   cofactors: Mg2+; Mn2+
162. D-Fructose 1,6-bisphosphate <-> D-Glyceraldehyde 3-phosphate + Glycerone phosphate
   fructose-bisphosphate aldolase (EC 4.1.2.13): Anoxybacillus gonensis fba (A1YZ23); Arabidopsis thaliana FBA6 (Q9SJQ9); Bacillus methanolicus fbaP (I3DTM2), fbaC (I3EBM6); Bacillus subtilis fbaA (P13243); Bos taurus; Bubalus bubalis; Ceratitis capitata; Chara foetida; Cyanophora paradoxa; Cyprinus carpio; Drosophila melanogaster; Edwardsiella ictaluri fba (O52402); Entamoeba histolytica EHI_098570 (C4LXD7); Escherichia coli fbaA (P0AB71), kbaY (P0AB74); Euglena gracilis alp (Q42728), alc (Q42729); Galdieria sulphuraria; Giardia lamblia fba (O97447); Halothece sp. PCC 7418 K9YER0; Helix pomatia; Homo sapiens ALDOA (P04075), ALDOB (P05062), ALDOC (P09972); Lactococcus lactis subsp. cremoris fbaA (A2RN46); Lactococcus lactis subsp. lactis; Lampetra japonica P53445, P53446; Leishmania mexicana ald (Q9U5N6); Magnaporthe grisea 70-15 MGG_00223 (G4NDL4); Methanocaldococcus jannaschii aroA' (Q57843); Micrococcus aerogenes; Mus musculus Aldoc (P05063), Aldoa (P05064); Mycobacterium tuberculosis fba (P9WQA3); Oryctolagus cuniculus ALDOA (P00883), ALDOB (P79226); Pagrus major; Pisum sativum P46256, P46257, Q01516, Q01517; Plasmodium falciparum FBPA (P14223); Pyrococcus furiosus fba (P58314); Rattus norvegicus Aldoa (P05065), Aldoc (P09117); Ricinus communis; Saccharomyces cerevisiae FBA1 (P14540); Scomber japonicus; Spermophilus lateralis; Spinacia oleracea P16096, P29356; Staphylococcus aureus; Sulfolobus solfataricus fbp (Q980K6); Sus scrofa; Synechocystis sp.; Thermococcus kodakaraensis fba (Q8J308); Thermoproteus tenax fba (P58315); Thermus aquaticus fba (Q9RHA2); Triticum aestivum ald (Q8VWM9); Trypanosoma brucei ALD (P07752), Tb10.70.1370 (Q38B42); Ustilago maydis; Vigna radiata; Zea mays P08440
   tagatose-bisphosphate aldolase (EC 4.1.2.40): Escherichia coli Q1R438; Lactococcus lactis subsp. cremoris Q02VC1
   activators (+): Citrate; Co2+; Mg2+
   inhibitors (-): 1-Hydroxy-2-naphthaldehyde 6-phosphate; 2,5-Anhydro-D-glucitol 1,6-bisphosphate; ADP; AMP; ATP; Ca2+; D-Fructose 2,6-bisphosphate; D-Tagatose 1,6-bisphosphate; Diphosphate; Erythrose-4-phosphate; Ethylenediaminetetraacetic acid; Magnesium chloride; Naphthyl 2,6-bisphosphate; Oxidized glutathione; Phosphate; Phosphoglycoloamidoxime; Phosphoglycolohydrazide; Phosphoglycolohydroxamate; Phosphoglycolosulfamate
   cofactors: Co2+; Zn2+
163. H2O + D-Fructose 1,6-bisphosphate <-> Phosphate + D-Fructose 6-phosphate
   fructose-bisphosphatase (EC 3.1.3.11): Bacillus subtilis fbp (Q45597); Blastocladiella emersonii; Bos taurus FBP2 (Q2KJJ9), FBP1 (Q3SZB7); Escherichia coli fbp (P0A993); Homo sapiens FBP2 (O00757), FBP1 (P09467); Malus domestica; Oncorhynchus mykiss Q90Z73; Oryctolagus cuniculus FBP1 (P00637), FBP2 (Q9N0J6); Pisum sativum Q8RW99; Rattus norvegicus Fbp1 (P19112), Fbp2 (Q9Z1N1); Ricinus communis; Salmo salar; Spinacia oleracea P14766, P22418; Sus scrofa FBP1 (P00636)
   3'(2'),5'-bisphosphate nucleotidase (EC 3.1.3.7): Mycobacterium tuberculosis cysQ (P9WKJ1)
   activators (+): 1,4-Dithiothreitol; Hg2+; Mg2+; Mn2+; Phosphenolpyruvate; Phosphoenolpyruvate
   inhibitors (-): ADP; AMP; Ca2+; Cd2+; D-Fructose 2,6-bisphosphate; Fructose 2,6-bisphosphate; Trinitrophenyl-AMP; UDP; beta-D-Fructose 2,6-bisphosphate
   cofactors: Mg2+
164. H2O + 2-Phosphoglycolate <-> Phosphate + Glycolate
   N-acylneuraminate-9-phosphatase (EC 3.1.3.29): Homo sapiens NANP (Q8TBE9)
   phosphoglycolate phosphatase (EC 3.1.3.18): Escherichia coli gph (P32662); Thermoplasma acidophilum Ta0175 (Q9HLQ2)
   cofactors: Mg2+
165. O2 + Glycolate <-> Glyoxylate + H2O2
   (S)-2-hydroxy-acid oxidase (EC 1.1.3.15): Brassica rapa subsp. chinensis; Homo sapiens; Oryza sativa; Zea mays
   cofactors: FAD; Riboflavin-5-phosphate
166. NADP+ + Coenzyme A + 3-Oxopropanoate <-> H+ + NADPH + Malonyl-CoA
167. ATP + CO2 + NH3 <-> ADP + Carbamoyl phosphate
   carbamate kinase (EC 2.7.2.2): Enterococcus faecalis arcC1 (P0A2X7), arcC2 (P59625); Mycoplasma arthritidis
   cofactors: Mn2+
168. H+ + NADPH + Succinate semialdehyde <-> NADP+ + 4-Hydroxybutanoate
   alcohol dehydrogenase (NADP+) (EC 1.1.1.2): Homo sapiens AKR1A1 (P14550); Sus scrofa
   With NAD(+) or NADP(+) as acceptor (EC 1.1.1): Homo sapiens AKR7A2 (O43488); Rattus norvegicus Akr7a3 (P38918), Akr7a2 (Q8CG45)
   Succinic semialdehyde reductase (EC 1.1.1.n11): Arabidopsis thaliana GLYR2 (F4I907); Homo sapiens AKR7A2 (O43488); Metallosphaera sedula; Mus musculus Akr7a2 (Q8CG76); Rattus norvegicus Akr7a3 (P38918)
   Oxidoreductases (EC 1): Rattus norvegicus Akr7a3 (P38918)
   inhibitors (-): 4-Hydroxybenzaldehyde; Citrate; N-Formylglycine; Succinate; Tartrate
169. NAD+ + 3-Hydroxypropanoate <-> NADH + H+ + 3-Oxopropanoate
   3-hydroxypropionate dehydrogenase (EC 1.1.1.59): Sus scrofa
170. 2 H2O2 <-> 2 H2O + O2
   Peroxidase (EC 1.11.1): Rattus norvegicus
   catalase (EC 1.11.1.6): Aspergillus niger catR (P55303); Bacillus altitudinis W6AYH3; Bacteroides fragilis katA (P45737); Bordetella pertussis katA (P0A323); Bos taurus CAT (P00432); Brucella abortus katA (P0A327); Burkholderia pseudomallei; Escherichia coli katE (P21179); Helicobacter pylori katA (P77872); Homo sapiens CAT (P04040); Listeria seeligeri kat (P24168); Micrococcus luteus katA (P29422); Neurospora crassa cat-1 (Q9C168); Proteus mirabilis katA (P42321); Pseudomonas aeruginosa katB (Q59635); Pseudomonas syringae katB (P46206); Saccharomyces cerevisiae; Serratia marcescens; Synechocystis sp. katG (P73911); Thermus thermophilus; Xanthomonas campestris
   monophenol monooxygenase (EC 1.14.18.1): Agaricus bisporus PPO2 (O42713); Concholepas concholepas P84619, P84620
   catalase-peroxidase (EC 1.11.1.21): Escherichia coli katG (P13029); Mycobacterium smegmatis; Mycobacterium tuberculosis
   inhibitors (-): 3-Amino-1,2,4-triazole; Azide; Cyanide; Hydroxylamine; O-Ethyl hydroxylamine; O-Methyl hydroxylamine; o-Dianisidine
   cofactors: Heme; Mn2+
171. 3-Hydroxypropanoyl-CoA <-> H2O + Acryloyl-CoA
   3-hydroxypropionyl-CoA dehydratase (EC 4.2.1.116): Metallosphaera sedula atpA (A4Y189)
   enoyl-CoA hydratase (EC 4.2.1.17): Homo sapiens ECHS1 (P30084)
172. NADP+ + Coenzyme A + 3-Oxopropanoate <-> H+ + NADPH + CO2 + Acetyl-CoA
173. NAD+ + 4-Hydroxybutanoate <-> NADH + H+ + Succinate semialdehyde
   alcohol dehydrogenase (NADP+) (EC 1.1.1.2): Sus scrofa
174. 2 ATP + H2O + CO2 + NH3 <-> 2 ADP + Phosphate + Carbamoyl phosphate
   carbamoyl-phosphate synthase (ammonia) (EC 6.3.4.16): Homo sapiens CPS1 (P31327); Rattus norvegicus; Sus scrofa
   carbamoyl-phosphate synthase (glutamine-hydrolysing) (EC 6.3.5.5): Escherichia coli carB (P00968), carA (P0A6F1); Geobacillus stearothermophilus carA (P54324), carB (Q9ZB63)
   activators (+): N-Acetyl-L-glutamate
   cofactors: Mg2+
175. NAD+ + Coenzyme A + 3-Oxopropanoate <-> NADH + H+ + CO2 + Acetyl-CoA
   malonate-semialdehyde dehydrogenase (acetylating) (EC 1.2.1.18): Prototheca zopfii; Rattus norvegicus Aldh6a1 (Q02253)
   methylmalonate-semialdehyde dehydrogenase (acylating) (EC 1.2.1.27): Bacillus subtilis iolA (P42412)
176. Coenzyme A + 3-Hydroxypropanoate <-> H2O + 3-Hydroxypropanoyl-CoA
   3-hydroxyisobutyryl-CoA hydrolase (EC 3.1.2.4): Rattus norvegicus
177. H+ + NADPH + 3-Oxopropanoate <-> NADP+ + 3-Hydroxypropanoate
   alcohol dehydrogenase (NADP+) (EC 1.1.1.2): Sus scrofa
   Succinic semialdehyde reductase (EC 1.1.1.n11): Metallosphaera sedula